chalcone 2'-O-glucoside biosynthesis

3 reactions in ModelSEED biochemistry, ordered through shared intermediates.

1. R08013 (rxn07803): UDP-glucose + Isosalipurpol => UDP + H+ + Phlorizin chalcone. EC 2.4.1.-; dG'0 -18.4 +/- 0.5 kcal/mol (eQuilibrator)
2. RXN-8283.c (rxn24749): Isosalipurpol + UDP-GLUCOSE => UDP + H+ + Phlorizin chalcone. EC 2.4.1.-; dG'0 -19.1 +/- 0.4 kcal/mol (eQuilibrator)
3. unnamed reaction (rxn42320): UDP-glucose + 2 H+ + Apigenin <=> UDP + Phlorizin chalcone

Classes: Chalcone Biosynthesis; Flavonoid Biosynthesis; Phenylpropanoid Derivative Biosynthesis; Secondary Metabolite Biosynthesis